Oxt (MGI:MGI:97453)
GO-CAM causal activity model. Organism: Mus musculus.

Other statements:
- Oxt (located in cytoplasm (part of neuron)) [PMID 12383972]
- Oxt (located in extracellular region) [PMID 12907752]